Type: protein
Organism: Homo sapiens

Curated causal relations that act on it:
CD70 (CD70 antigen) up-regulates [this protein] by binding.
  Evidence (PMID 12324477; Homo sapiens, B-lymphocyte): The molecule defining the cd70 ag is identical to the recently defined ligand for [this protein]. Bioassays demonstrated that the cd70 cdna clone expressed in african green monkey kidney cells would induce the proliferation of pha-costimulated t cells. Ramos cells were mixed with increasing numbers of transfected cells that expressed cd70 (cd27l) or cd154 (cd40l), both of which are expressed by activated t cells, in the presence of anti-igm ab. [this protein] ligation as well as cd40 ligation inhibited bcr-mediated apoptosis in a dose-dependent manner.
  Evidence (PMID 8120384; Homo sapiens, skeletal muscle, brain, heart, hindbrain): The molecule defining the cd70 ag is identical to the recently defined ligand for [this protein]. Bioassays demonstrated that the cd70 cdna clone expressed in african green monkey kidney cells would induce the proliferation of pha-costimulated t cells. Ramos cells were mixed with increasing numbers of transfected cells that expressed cd70 (cd27l) or cd154 (cd40l), both of which are expressed by activated t cells, in the presence of anti-igm ab. [this protein] ligation as well as cd40 ligation inhibited bcr-mediated apoptosis in a dose-dependent manner.

Regulated entity: CD27
Identifier: P26842
Protein name: CD27 antigen